inamrinone
Type: synthetic organic, approved drug

Targets:
phosphodiesterase 3A [PDE3A] (inhibitor, inhibition; pIC50 4.8; human; PMID 2536438)
phosphodiesterase 3B [PDE3B] (inhibitor, inhibition, selective; pIC50 4.5; human; PMID 10644042)